# TrpR regulon

Organism: Psychrobacter sp. PRwf-1
Source: RegPrecise 3
Regulator type: Transcription factor
Regulation mode: repressor
Size: 4 genes in 2 operons
Method: comparative genomics reconstruction; positions are relative to the first gene's start codon

Regulated operons:
- trpB. Site: CGTATCAGTGTACTAGAACA at -130 (score 4.8). Genes: trpB (PsycPRwf_1460): Tryptophan synthase beta chain like (EC 4.2.1.20).
- trpR-trpE-trpG. Site: TGTACTACTGTACTAGAATA at -48 (score 5). Genes: trpR (PsycPRwf_1155): Trp operon repressor; trpE (PsycPRwf_1154): Anthranilate synthase, aminase component (EC 4.1.3.27); trpG (PsycPRwf_1153): Anthranilate synthase, amidotransferase component (EC 4.1.3.27).

Biological process: Tryptophan biosynthesis
Effector: Tryptophan
Regulator family: TrpR
Regulator locus tag: PsycPRwf_1155
Regulog: TrpR - Moraxellaceae
